Pathview analysis of the EGFR tyrosine kinase inhibitor resistance signaling pathway
Time-Course Transcriptome Analysis of Gingiva-Derived Mesenchymal Stem Cells Reveals That Fusobacterium nucleatum Triggers Oncogene Expression in the Process of Cell Differentiation. Wenyan Kang, et al. Front Cell Dev Biol. 2019;7:359. PMC6970952, F3

Pathview analysis of the EGFR tyrosine kinase inhibitor resistance signaling pathway. The genes in the red rectangle are time-series DEGs after cells are subjected to F. nucleatum stimulation. The genes with green circles are carcinogenesis related DEGs.

Text mining of the figure suggests these Homo sapiens genes: EGFR, JAK1, STAT3, EGF, TGFA, MTOR, RPS6, EIF4E, PTEN, PIK3CA, BAD, AKT1, GSK3B, GAB1, FOXO3, HGF, PRKCA, IGF1R, SHC1, HRAS, ARAF, BRAF, VEGFA, BAX, PDGFRA, BCL2L1, FGF2, FGFR3, BCL2, AXL, GAS6
